XMP biosynthesis via salvage pathway in Streptococcus agalactiae serotype V (strain ATCC BAA-611 / 2603 V/R)

Class: Purine metabolism

Sub-pathway: XMP from xanthine
Step 1 of 1: Xanthine phosphoribosyltransferase, gene xpt (SAG1086), UniProt Q8DZL5, EC 2.4.2.22
  XMP + diphosphate = xanthine + 5-phospho-alpha-D-ribose 1-diphosphate [RHEA:10800]
  Location: Cytoplasm
  Evidence for the pathway: by sequence model
